Pathway: CDP-diacylglycerol biosynthesis
Organism: Mycoplasmoides genitalium (strain ATCC 33530 / DSM 19775 / NCTC 10195 / G37) (Mycoplasma genitalium)

Class: Phospholipid metabolism

Sub-pathway: CDP-diacylglycerol from sn-glycerol 3-phosphate
Step 2 of 3: Probable 1-acyl-sn-glycerol-3-phosphate acyltransferase, gene plsC (MG212), UniProt Q49402, EC 2.3.1.51
  a 1-acyl-sn-glycero-3-phosphate + an acyl-CoA = a 1,2-diacyl-sn-glycero-3-phosphate + CoA [RHEA:19709]
Step 3 of 3: Putative phosphatidate cytidylyltransferase, gene cdsA (MG437), UniProt Q49433, EC 2.7.7.41
  a 1,2-diacyl-sn-glycero-3-phosphate + CTP + H(+) => a CDP-1,2-diacyl-sn-glycerol + diphosphate [RHEA:16229]
  Location: Cell membrane; Multi-pass membrane protein
  Evidence for the pathway: by similarity
